Regulon: CzcR2 regulon
Species: Pediococcus pentosaceus ATCC 25745
Database: RegPrecise 3
Biological process: Zinc resistance; Cobalt resistance; Cadmium resistance
Regulator family: ArsR
Regulator locus tag: PEPE_0028
Regulog: CzcR2 - Lactobacillaceae
Regulator type: Transcription factor
Size: 2 genes in 2 operons
Method: comparative genomics reconstruction; positions are relative to the first gene's start codon

Regulated operons:
- cadD2. Site: ATATGAATATGTTATCATAT at -51 (score 6.1). Genes: cadD2 (PEPE_0029): Predicted permease, cadmium resistance protein.
- czcR2. Site: ATATGATAACATATTCATAT at -34 (score 6.1). Genes: czcR2 (PEPE_0028): Cobalt-zinc-cadmium resistance transcriptional regulator CzcR1, ArsR family.
